UDP-2-3-hydroxyoctadecanoyl-3(3-hydroxypalmetoyl)glucosamine (cpd16105) in ModelSEED biochemistry

BiGG u23ga_HP

Formed in:
- R-3-Hydroxyoctadecanoyl-acyl-carrierprotein- + UDP-3-O-3-hydroxypalmetoyl-D-glucosamine <=> H+ + ACP + UDP-2-3-hydroxyoctadecanoyl-3(3-hydroxypalmetoyl)glucosamine (rxn11012)
Consumed in:
- H2O + UDP-2-3-hydroxyoctadecanoyl-3(3-hydroxypalmetoyl)glucosamine <=> 2 H+ + UMP + lipidX-HP (rxn10957)